boron nitride
Homo sapiens, Comparative Toxicogenomics Database, MeSH C017282

Boron nitride results in decreased expression of mRNA:
- AFAP1L2, ASPM, CCL2, CDKN3, CEP55, COL1A1, COL1A2, COL3A1, COL4A6, DIO2, GPR68, IL1B, KRT19, LINC01119, LRRC17, NPTX1, SFRP1, THBS1, TMEM100, TUBA1A, UHRF1, VWA5A (PMID 30644070)

Boron nitride results in increased expression of mRNA:
- ABL2, ATF3, BAMBI, BCL6, BEX2, CXCL2, DUSP10, FLCN, HMOX1, HSPA6, IRS2, PDK4, PLIN2, PPP1R15A, RAB3IL1, RNA5S9, RNU1-4, SLC3A2, STX3, TNFAIP3, TSC22D3 (PMID 30644070)

Effects on cell and tissue processes:
- boron nitride results in increased positive regulation of cell death, in Alveolar Epithelial Cells, Cells, Cultured (PMID 30644070)
